ABCD4 (HGNC:68)
Organism: Homo sapiens
Type: Gene Ontology causal activity model

Activities:
1. ABC-type vitamin B12 transporter activity, enabled by ABCD4 [direct assay: PMID 33845046]
   occurs in: lysosomal membrane [PMID 33845046]
   part of: cobalamin metabolic process [PMID 33845046]

Gene products: ABCD4